Organism: Shewanella frigidimarina (strain NCIMB 400)

Member: Fructose-1,6-bisphosphatase class 1, gene fbp (Sfri_0531), UniProt Q088C3, EC 3.1.3.11
  beta-D-fructose 1,6-bisphosphate + H2O = beta-D-fructose 6-phosphate + phosphate [RHEA:11064]
  Cofactors: Mg(2+)
  Location: Cytoplasm
  Evidence for the pathway: by sequence model
Member: Phosphoenolpyruvate carboxykinase (ATP), gene pckA (Sfri_0101), UniProt Q089V1, EC 4.1.1.49
  oxaloacetate + ATP = phosphoenolpyruvate + ADP + CO2 [RHEA:18617]
  Cofactors: Mn(2+)
  Location: Cytoplasm
  Evidence for the pathway: by sequence model
Member: Glucose-6-phosphate isomerase, gene pgi (Sfri_2901), UniProt Q07Z24, EC 5.3.1.9
  alpha-D-glucose 6-phosphate = beta-D-fructose 6-phosphate [RHEA:11816]
  Location: Cytoplasm
  Function: Catalyzes the reversible isomerization of glucose-6-phosphate to fructose-6-phosphate.
  Evidence for the pathway: by sequence model
Member: Triosephosphate isomerase, gene tpiA (Sfri_0986), UniProt Q086H6, EC 5.3.1.1
  D-glyceraldehyde 3-phosphate = dihydroxyacetone phosphate [RHEA:18585]
  Location: Cytoplasm
  Function: Involved in the gluconeogenesis. Catalyzes stereospecifically the conversion of dihydroxyacetone phosphate (DHAP) to D-glyceraldehyde-3-phosphate (G3P).
  Evidence for the pathway: by sequence model

Pathway: gluconeogenesis (carbohydrate biosynthesis) in Shewanella frigidimarina (strain NCIMB 400).
